MNXR135561: R07464

Reaction: C15815 (MNXM5649) + 1-deoxy-D-xylulose 5-phosphate (MNXM622) + L-tyrosine (MNXM76) = 4-methyl-5-(2-phosphooxyethyl)-thiazole (MNXM960)
Not balanced or not checked.

The same reaction in each source database:
- ModelSEED rxn07296 (R07464): L-Tyrosine + 1-deoxy-D-xylulose5-phosphate + C15815 = 4-Methyl-5--2-phosphoethyl-thiazole
